A biochemical reaction

Equation
3-Oxostearoyl-CoA + NADPH + H+ <=> 3-Hydroxyoctadecanoyl-CoA + NADP+

Compounds
* NADPH (C00005, C21H30N7O17P3)
* NADP+ (C00006, C21H29N7O17P3)
* H+ (C00080, H)
* 3-Oxostearoyl-CoA (C16216, C39H68N7O18P3S)
* 3-Hydroxyoctadecanoyl-CoA (C16217, C39H70N7O18P3S)

Substrate-product pairs
* NADPH / NADP+ (RC00001)
* 3-Oxostearoyl-CoA / 3-Hydroxyoctadecanoyl-CoA (RC00029)

Pathways
* Biosynthesis of unsaturated fatty acids (map01040)
* Fatty acid metabolism (map01212)

Name of this reaction: 3-hydroxyoctadecanoyl-CoA:NADP+ oxidoreductase
KEGG reaction R07759

Enzymes
* very-long-chain 3-oxoacyl-CoA reductase (EC 1.1.1.330)

Orthologs
* 17beta-estradiol 17-dehydrogenase / very-long-chain 3-oxoacyl-CoA reductase (HSD17B12, KAR, K10251): human HSD17B12; budding yeast IFA38; Arabidopsis KCR2, KCR1
